EC 2.1.1.292: carminomycin 4-O-methyltransferase (BRENDA)
BRENDA pathways: daunorubicin biosynthesis
KEGG pathways: Biosynthesis of secondary metabolites; Biosynthesis of type II polyketide products
MetaCyc pathways: daunorubicin biosynthesis

Miyamoto, Y.; Ohta, S.; Johdo, O.; Nagamatsu, Y.; Yoshimoto, A. Production of a new hybrid anthracycline 4-O-methylepelmycin by heterologous expression of dnrK in epelmycin-producing Streptomyces violaceus (2000), J. Antibiot., 53, 828-836.
Organisms: Streptomyces peucetius
Cloning: expression in Streptomyces violaceus pMK100 (epelmycin producer). The transformant produces the hybrid anthracycline antibiotic 7-O-L-rhodosaminyl-4-O-methyl-epsilon-rhodomycinone (4-O-methylepelmycin D) together with host epelmycins when cultured in antibiotic production medium in the presence of thiostrepton. Attempts on production of hybrid 4-O-methylaclarubicin and 4-O-methyl-1-deoxyobelmycin by the transformants of aclarubicin and 1-deoxyobelmycin producers are unsuccessful
Application: synthesis (production of a new hybrid anthracycline antibiotic. Expression in Streptomyces violaceus pMK100 (epelmycin producer). The transformant produces the hybrid anthracycline antibiotic 7-O-L-hodosaminyl-4-O-methyl-epsilon-rhodomycinone (4-O-methylepelmycin D) together with host epelmycins when cultured in antibiotic production medium in the presence of thiostrepton. Attempts on production of hybrid 4-O-methylaclarubicin and 4-O-methyl-l-deoxyobelmycin by the transformants of aclarubicin and 1-deoxyobelmycin producers are unsuccessful)
Names used: DnrK

Madduri, K.; Torti, F.; Colombo, A.L.; Hutchinson, C.R. Cloning and sequencing of a gene encoding carminomycin 4-O-methyltransferase from Streptomyces peucetius and its expression in Escherichia coli (1993), J. Bacteriol., 175, 3900-3904.
Organisms: Streptomyces peucetius
Protein: dnrK (Q06528)
Cloning: expression in Escherichia coli
Names used: DnrK

Madduri, K.; Hutchinson, C.R. Functional characterization and transcriptional analysis of a gene cluster governing early and late steps in daunorubicin biosynthesis in Streptomyces peucetius (1995), J. Bacteriol., 177, 3879-3884.
Organisms: Streptomyces peucetius
Protein: dnrK (Q06528)
Names used: DnrK

Dickens, M.L.; Ye, J.; Strohl, W.R. Analysis of clustered genes encoding both early and late steps in daunomycin biosynthesis by Streptomyces sp. strain C5 (1995), J. Bacteriol., 177, 536-543.
Organisms: Streptomyces sp.
Protein: dauK (Q55216)
Substrates and products: S-adenosyl-L-methionine + carminomycin -> S-adenosyl-L-homocysteine + daunorubicin
Source tissue: mycelium
Subunits: x * 38713, calculated from sequence
Molecular weight: 38713 Da (x * 38713, calculated from sequence)

Dickens, M.L.; Priestley, N.D.; Strohl, W.R. In vivo and in vitro bioconversion of epsilon-rhodomycinone glycoside to doxorubicin: functions of DauP, DauK, and DoxA (1997), J. Bacteriol., 179, 2641-2650.
Organisms: Streptomyces sp.
Substrates and products: S-adenosyl-L-methionine + 10-carboxy-13-deoxycarminomycin -> S-adenosyl-L-homocysteine + 10-carboxy-13-deoxydaunorubicin; S-adenosyl-L-methionine + 13-deoxycarminomycin -> S-adenosyl-L-homocysteine + 13-deoxydaunorubicin; S-adenosyl-L-methionine + 13-dihydrocarminomycin -> S-adenosyl-L-homocysteine + 13-dihydrodaunomycin; S-adenosyl-L-methionine + carminomycin -> S-adenosyl-L-homocysteine + daunorubicin; S-adenosyl-L-methionine + rhodomycin D -> S-adenosyl-L-homocysteine + 4-O-methoxyrhodomycin D
Names used: anthracycline 4-O-methyltransferase; DauK

Jansson, A.; Koskiniemi, H.; Mäntsälä, P.; Niemi, J.; Schneider, G. Crystal structure of a ternary complex of DnrK, a methyltransferase in daunorubicin biosynthesis, with bound products (2004), J. Biol. Chem., 279, 41149-41156.
Organisms: Streptomyces peucetius
Protein: dnrK (Q06528)
Function: physiological function (the enzyme is involved in daunorubicin biosynthesis)
Variants: Y142W (48% of the rate of the recombinant native enzyme with 4-methoxy-epsilon-rhodomycin T)
Subunits: homodimer
Crystal structure: the crystal structure of the ternary complex of this enzyme with the bound products S-adenosyl-L-homocysteine and 4-methoxy-epsilon-rhodomycin T is determined to a 2.35 A resolution, vapor diffusion method at 20°C
Names used: DnrK

Connors, N.C.; Bartel, P.L.; Strohl, W.R. Biosynthesis of anthracyclines: carminomycin 4-0-methyltransferase, the terminal enzymic step in the formation of daunomycin (1990), J. Gen. Microbiol., 136, 1895-1898.
Organisms: Streptomyces sp.
Protein: dauK (Q55216)
Natural substrates and products: S-adenosyl-L-methionine + carminomycin -> S-adenosyl-L-homocysteine + daunomycin (with the corresponding aglycones, carminomycinone and 13-dihydrocarminomycinone, as substrates, no methylated products are detected. Other 4-hydroxyanthracyclines such as aklavin and aclacinomycin A, and 4-hydroxyanthracyclinones such as erhodomycinone and aklavinone, are not substrates for the 4-O-methyltransferase. These reaction specificities indicate that glycosylation of the anthracyclinone molecule must occur before 4-O-methylation, which means that 4-O-methylation of carminomycin is probably the terminal step in the biosynthesis of daunomycin, and that daunomycinone is not an intermediate in the pathway)
Substrates and products: S-adenosyl-L-methionine + 13-dihydrocarminomycin -> S-adenosyl-L-homocysteine + daunorubicinol; S-adenosyl-L-methionine + carminomycin -> S-adenosyl-L-homocysteine + daunomycin
Function: physiological function (the enzyme catalyzes the terminal enzymic step in the formation of daunomycin)
Names used: COMT

Connors, N.C.; Strohl, W.R. Partial purification and properties of carminomycin 4-0-methyltransferase from Streptomyces sp. strain C5 (1993), J. Gen. Microbiol., 139, 1353-1362.
Organisms: Streptomyces sp.
Natural substrates and products: S-adenosyl-L-methionine + 13-dihydrocarminomycin -> S-adenosyl-L-homocysteine + daunorubicinol (terminal enzyme in the daunomycin biosynthesis pathway); S-adenosyl-L-methionine + carminomycin -> S-adenosyl-L-homocysteine + daunorubicin
Substrates and products: the purified enzyme does not catalyse methylation of the aglycones carminomycinone or 13-dihydrocarminomycinone; S-adenosyl-L-methionine + 13-dihydrocarminomycin -> S-adenosyl-L-homocysteine + daunorubicinol (the enzyme shows a slightly higher affinity for carminomycin than for 13-dihydrocarminomycin); S-adenosyl-L-methionine + carminomycin -> S-adenosyl-L-homocysteine + daunorubicin (the enzyme shows a slightly higher affinity for carminomycin than for 13-dihydrocarminomycin)
Metals and ions: no divalent cation requirement can be demonstrated for the partially purified enzyme
Inhibitors (-): adenine (0.25 mM, 8% inhibition); homocysteine, adenosine, epsilon-rhodomycinone, daunomycin, and daunomycinone show little or no inhibitory activity; S-adenosyl-L-homocysteine (0.025 mM, 87% inhibition)
KM: 0.0005 mM for carminomycin (pH 8.0, 37°C); 0.001 mM for 13-dihydrocarminomycin (pH 8.0, 37°C); 0.025 mM for S-adenosyl-L-methionine (pH 8.0, 37°C)
Specific activity: 0.0194 µmol/min/mg (pH 8.0, 37°C)
Source tissue: mycelium
Subunits: tetramer (4 * 41000, SDS-PAGE)
Molecular weight: 41000 Da (4 * 41000, SDS-PAGE); 166000 Da (gel filtration)
pH optimum: 8
pH range: 7.5-8 (pH 7.5: 40% of maximal activity, pH 8.0: optimum. No pH values above pH 8.0 are evaluated due to the inherent instability of S-adenosyl-L-methionine at alkaline pH)
Temperature optimum: 37 °C
Temperature range: 30-45 °C (30°C: about 90% of maximal activity, 45°C: about 90% of maximal activity)
Purification: partial
Names used: DnrK

Huber, T.; Wang, F.; Singh, S.; Johnson, B.; Zhang, J.; Sunkara, M.; Van Lanen, S.; Morris, A.; Phillips, G.; Thorson, J. Functional AdoMet isosteres resistant to classical AdoMet degradation pathways (2016), ACS Chem. Biol., 11, 2484-2491 .
Organisms: Streptomyces peucetius
Protein: dnrK (Q06528)
Natural substrates and products: S-adenosyl-L-methionine + carminomycin -> S-adenosyl-L-homocysteine + daunorubicin
Substrates and products: the enzyme has been reported to methylate various modified anthracyclines and flavonoids as surrogate substrates. 2-Chloro-4-nitrophenol is a substrate of DnrK. High-throughput DnrK colorimetric assay with the surrogate acceptor 2-chloro-4-nitrophenol and the different cosubstrates. No activity with derivative S-(7-deazaadenosyl)-[(3S)-3-amino-3-(1H-tetrazol-5-yl)propyl](methyl)sulfanium; S-adenosyl-L-methionine + 2-chloro-4-nitrophenol -> S-adenosyl-L-homocysteine + methyl-2-chloro-4-nitrophenol; S-adenosyl-[(3S)-3-amino-3-(1H-tetrazol-5-yl)propyl](methyl)sulfanium + 2-chloro-4-nitrophenol -> S-adenosyl-(3S)-3-amino-3-(1H-tetrazol-5-yl)propane-1-thiol + methyl-2-chloro-4-nitrophenol (S-adenosyl-[(3S)-3-amino-3-(1H-tetrazol-5-yl)propyl](methyl)sulfanium is a derivative of AdoMet (S-adenosyl-L-methionine))
Cofactors: design, synthesis, and evaluation of stable, functional AdoMet isosteres that are resistant to the primary contributors to AdoMet degradation (depurination, intramolecular cyclization, and sulfonium epimerization). The AdoMet surrogates to serve as competent enzyme cosubstrates and to bind a prototypical class I model methyltransferase (DnrK) in a manner nearly identical to AdoMet. Half-lives of AdoMet derivatives, overview. Analysis of DnrK ligand-bound structures: DnrK-S-adenosyl-(3S)-3-amino-3-(1H-tetrazol-5-yl)propane-1-thiol and DnrK-S-adenosyl-(3S)-3-amino-3-(1H-tetrazol-5-yl)propane-1-thiol-carminomycin; S-adenosyl-L-methionine (S-adenosyl-L-methionine (AdoMet) is an essential enzyme cosubstrate)
KM: 0.106 mM for 2-chloro-4-nitrophenol (pH 8.0, 37°C); 0.138 mM for S-adenosyl-L-methionine (pH 8.0, 37°C); 0.335 mM for S-adenosyl-[(3S)-3-amino-3-(1H-tetrazol-5-yl)propyl](methyl)sulfanium (pH 8.0, 37°C)
kcat: 0.00028 s-1 for S-adenosyl-L-methionine (pH 8.0, 37°C); 0.00032 s-1 for 2-chloro-4-nitrophenol (pH 8.0, 37°C); 0.00052 s-1 for S-adenosyl-[(3S)-3-amino-3-(1H-tetrazol-5-yl)propyl](methyl)sulfanium (pH 8.0, 37°C)
kcat/KM: 0.0015 mM-1 s-1 for S-adenosyl-[(3S)-3-amino-3-(1H-tetrazol-5-yl)propyl](methyl)sulfanium (pH 8.0, 37°C); 0.0021 mM-1 s-1 for S-adenosyl-L-methionine (pH 8.0, 37°C); 0.003 mM-1 s-1 for 2-chloro-4-nitrophenol (pH 8.0, 37°C)
Function: physiological function (the prototypical class I MT DnrK is a model and is the carminomycin 4-O-ethyltransferase that catalyzes a culminating step in the biosynthesis of the anticancer agent daunorubicin in Streptomyces peucetius)
pH optimum: 8 (assay at)
Temperature optimum: 37 °C (assay at)
Cloning: gene dnrK, recombinant expression of N-terminally His-tagged enzyme in Escherichia coli strain BL21(DE3)
Purification: recombinant N-terminally His-tagged enzyme from Escherichia coli strain BL21(DE3) by nickel affinity chromatography and ultrafiltration
Names used: carminomycin 4-OMT; class I methyltransferase; DnrK

Grocholski, T.; Yamada, K.; Sinkkonen, J.; Tirkkonen, H.; Niemi, J.; Metsae-Ketelae, M. Evolutionary trajectories for the functional diversification of anthracycline methyltransferases (2019), ACS Chem. Biol., 14, 850-856 .
Organisms: Streptomyces peucetius
Protein: dnrK (Q06528)
Natural substrates and products: S-adenosyl-L-methionine + carminomycin -> S-adenosyl-L-homocysteine + daunorubicin
Cofactors: S-adenosyl-L-methionine
Function: evolution (phylogenetic analysis of the putative SAM-dependent methyltransferases reveals our distinct clades, which are composed of DnrK and RdmB-type proteins and two other groups of sequences. Evolution of anthracycline methyltransferase-like proteins, the phylogenetic analysis suggests that the functional divergence of these proteins has occurred in situ in their respective gene clusters, overview); metabolism (the S-adenosyl methionine (SAM)-dependent methyltransferase DnrK is a 4-O-methyltransferase involved in daunorubicin biosynthesis)
Cloning: gene dnrK, phylogenetic analysis
Names used: 4-O-methyltransferase; anthracycline methyltransferase; DnrK

Grocholski, T.; Dinis, P.; Niiranen, L.; Niemi, J.; Metsae-Ketelae, M. Divergent evolution of an atypical S-adenosyl-L-methionine-dependent monooxygenase involved in anthracycline biosynthesis (2015), Proc. Natl. Acad. Sci. USA, 112, 9866-9871 .
Organisms: Streptomyces peucetius
Protein: dnrK (Q06528)
Natural substrates and products: the enzyme possesses rather relaxed substrate specificity in regard to modifications in the polyaromatic anthracycline ring system, but it is quite specific with respect to the length of the carbohydrate chain at C-7, accepting only monoglycosides. In addition, DnrK has even been shown to be able to methylate various flavonoids. Discovery of a 10-decarboxylation activity of DnrK; S-adenosyl-L-methionine + 11-deoxy-beta-rhodomycin T -> S-adenosyl-L-homocysteine + 4-O-methyl-11-deoxy-beta-rhodomycin T; S-adenosyl-L-methionine + 15-demethoxy-aclacinomycin T -> S-adenosyl-L-homocysteine + 4-O-methyl-15-decarboxyaclacinomycin T; S-adenosyl-L-methionine + carminomycin -> S-adenosyl-L-homocysteine + daunorubicin
Substrates and products: S-adenosyl-L-methionine + aclacinomycin T -> S-adenosyl-L-homocysteine + triglycosylated aclacinomycin A
Cofactors: S-adenosyl-L-methionine
Function: evolution (the 10-decarboxylation activity of DnrK is the basis of evolution of a RdmB (aclacinomycin 10-hydroxylase RdmB, EC 3.1.1.95, UniProt ID Q54527), an atypical 10-hydroxylase that requires SAM of the rhodomycin pathways, which has 10-hydroxylation ability. Structural comparisons of DnrK and RdmB. phylogenetic tree and substrate specificities, overview); malfunction (insertion of a single serine residue to DnrK is sufficient for introduction of a monooxygenation activity. The inserted serine S297 resides in an alpha-helical segment adjacent to the substrate, but in a manner where the side chain points away from the active site. The shift in activity is mediated by rotation of a preceding phenylalanine F296 toward the active site, which blocks a channel to the surface of the protein that is present in native DnrK); metabolism (both DnrK and RdmB are postulated to catalyze the decarboxylation of 15-demethoxy-aclacinomycin T as a first step. In DnrK, the open active site allows protonation of the resulting carbanion by solvent molecules and 4-O-methylation to generate 4-O-methyl-15-decarboxyaclacinomycin T. In contrast, RdmB stabilizes the carbanion and catalyzes the formation of an O2-anthracycline caged radical pair in the closed active site. Consequent formation of a peroxyl intermediate and subsequent reduction of the peroxide by intracellular thiols possibly outside the active site of the enzyme yields the 10-hydroxylated product 11-deoxy-beta-rhodomycin T. The reaction sequence leading to the double-product 4-O-methyl-11-deoxy-beta-rhodomycin T is only possible if the RdmB reaction happens first. R1, L-rhodosamine. Formation of the DnrK/RdmB double-reaction product 4-O-methyl-11-deoxy-beta-rhodomycin T must proceed through initial 10-hydroxylation followed by 4-O-methylation); the substrate binding site is formed between the C-terminal domain, which has a Rossmann-like alpha/beta-fold typical to nucleotide-binding proteins, and the middle domain; physiological function (methyltransferase DnrK is a true methyltransferase that catalyzes the 4-O-methylation of carminomycin in one of the final steps in the biosynthesis of the antitumor drug daunorubicin in Streptomyces peucetius. The enzyme possesses rather relaxed substrate specificity in regard to modifications in the polyaromatic anthracycline ring system, but it is quite specific with respect to the length of the carbohydrate chain at C-7, accepting only monoglycosides. In addition, DnrK has even been shown to be able to methylate various flavonoids)
Variants: insertion of a single serine residue at position 297 to DnrK is sufficient for introduction of a monooxygenation activity. The inserted serine S297 resides in an alpha-helical segment adjacent to the substrate, but in a manner where the side chain points away from the active site. The shift in activity is mediated by rotation of a preceding phenylalanine F296 toward the active site, which blocks a channel to the surface of the protein that is present in native DnrK. The 10-decarboxylation activity of DnrK is the basis of evolution of a RdmB, an atypical 10-hydroxylase that requires SAM of the rhodomycin pathways, which has 10-hydroxylation ability. For analysis of the origin of the 10-hydroxylation activity in the DnrK R1 chimera, the R1 region is divided into two segments corresponding to the loop region and the following alpha16 helix, which results in two additional mutants denoted as DnrK R1.1 and DnrK R1.2, respectively. The 10-hydroxylation activity can be attributed solely to the alpha16 helix, because the activity of DnrK R1.2 is similar to that of DnrK R1 (i.e. both methylation and hydroxylation of aclacinomycin T and hydroxylation of triglycosylated aclacinomycin A), whereas DnrK R1.1 behaves like native DnrK (i.e. methylation of aclacinomycin T and no activity with triglycosylated aclacinomycin A). Inspection of the amino acid sequences of the R1.2 region reveals that the RdmB sequence contains an additional serine insertion in this area in comparison with DnrK. Fusion of the dimerization domain of DnrK onto the catalytic domain of RdmB generates the enzyme variant RdmB-CT, the activity of RdmB-CT is not altered and the enzyme catalyzes exclusively 10-hydroxylation. Creation of chimeric enzymes by interchanging key subdomain regions ranging from 4-O-methyl-15-decarboxyaclacinomycin T to 4-O-methyl-11-deoxy-beta-rhodomycin T aa to probe the functional differentiation of the enzyme pair; R302I (site-directed mutagenesis, the mutation greatly reduces the methylation activity on flavonoids); R303K (site-directed mutagenesis, the DnrK R1.2 mutant shows altered substrate specificity, the mutant displays greatly reduced activities for both 4-O-methylation and 10-hydroxylation. The 10-hydroxylation activity is completely lost in the R303Q mutant, whereas only trace activities remain in the R303K mutant when 8 is used as a substrate. The 4-O-methylation activity is also affected, although the mutant still harbors about 10% of its activity); R303Q (site-directed mutagenesis, the DnrK R1.2 mutant shows altered substrate specificity, the mutant displays greatly reduced activities for both 4-O-methylation and 10-hydroxylation. The 10-hydroxylation activity is completely lost in the R303Q mutant. The 4-O-methylation activity is also affected, although the mutant still harbors about 10% of its activity); S297F (site-directed mutagenesis, the DnrK R1.2 mutant shows altered substrate specificity)
pH optimum: 7.5 (assay at)
Crystal structure: purified enzyme mutant DnrK-Ser in complex with aclacinomycin T and S-adenosyl-L-homocysteine, X-ray diffraction structure determination and analysis at 1.9 A resolution
Cloning: phylogenetic tree
Names used: 4-O-methyltransferase; anthracycline methyltransferase; DnrK